Organism: Streptococcus sanguinis SK36
Source: RegPrecise 3
Regulator type: Transcription factor
Regulation mode: repressor
Size: 3 genes in 3 operons
Method: comparative genomics reconstruction; positions are relative to the first gene's start codon

Regulated operons:
Operon nagB
  Site: AAATTGGTCTATACCATATA at -51 (score 6.5)
  nagB (SSA_0746): Glucosamine-6-phosphate deaminase (EC 3.5.99.6)
Operon nagA
  Site: AAATAGGTATATACCATTTA at -174 (score 6.4)
  nagA (SSA_1893): N-acetylglucosamine-6-phosphate deacetylase (EC 3.5.1.25)
Operon glmS
  Sites: AAAGAAAACTATACCAATTT at -147 (score 5.3); CAAGTATACTATACCAATTT at -69 (score 5)
  glmS (SSA_2107): Glucosamine--fructose-6-phosphate aminotransferase [isomerizing] (EC 2.6.1.16)

Regulon: NagR regulon
Biological process: N-acetylglucosamine utilization
Effector: N-acetylglucosamine-6-phosphate
Regulator family: GntR/Others
Regulator locus tag: SSA_1165
Regulog: NagR - Streptococcaceae
